Candidate Homo sapiens genes, from OCR of the figure and alias matching: IL2RB, JAK3, JAK1
Candidate Mus musculus genes, from OCR of the figure and alias matching: Il4ra, Jak3, Jak1

Caption: (A) Ribbon diagram of an IL-7Rα homodimer structure viewed as looking down onto the cell membrane (3up1.pdb) (). (B) Side view of the IL-7Rα homodimer structure modeled on a lipid bilayer showing that there is plenty of room for the C-termini of both chains to reach the top of the cell membrane. (C) Proposed signaling mechanism(s) of the IL-7 and γc pathways of preassembly of the receptors before interleukin binding. The IL-7Rα/γc is a model generated by superimposing the γc structure onto chain B of the IL-7Rα homodimer structure. Mutagenesis data indicate that the elbow loop residues of IL-7Rα are important to its interaction with γc independent of IL-7 (unpublished results from my laboratory). The IL-7 ternary complex is also a structural model made by docking the γc structure close to the IL-7/IL-7Rα binary complex ().
Paper: Structural Insights into the Common γ-Chain Family of Cytokines and Receptors from the Interleukin-7 Pathway. Scott T. R. Walsh. Immunol Rev. ;250(1):303-316. PMC3471675, F6
Pathway figure: Structural Insights into the Common Gamma-Chain Family of Cytokines and Receptors from the Interleukin-7 Pathway
